A human signalling or metabolic network element (an asterisk marks a variant)

Definition:
OspE -| (PTK2+PXN+ILK)

Steps:
Step 1: OspE (ospE) inhibits (PTK2+PXN+ILK).

Perturbants:
  K13793 (OspE)  ospE; secreted effector OspE

Genes:
  PTK2; protein tyrosine kinase 2 (GeneID 5747)
  PXN; paxillin (GeneID 5829)
  ILK; integrin linked kinase (GeneID 3611)

The network described above: Shigella OspE to ITGA/B-TALIN/VINCULIN signaling pathway
KEGG network element N01083, Homo sapiens
Type: Pathogen

Network maps:
  Shigella (nt06182)

Pathways:
  Shigellosis (hsa05131)

Diseases:
  Shigellosis (H00299)

References:
  Kim M et al. Bacteria hijack integrin-linked kinase to stabilize focal adhesions and block cell detachment. Nature 459:578-82 (2009) PMID:19489119
